A mathematical model (Encephalitozoon cuniculi)

- Monolysocardiolipin [cytosol]: symbol C18129
- Cholesterol ester [cytosol]: symbol C02530
- tRNA(Tyr) [cytosol]: symbol C00787
- dCMP [cytosol]: symbol C00239
- D-Xylulose 5-phosphate [cytosol]: symbol C00231
- dITP [cytosol]: symbol C01345
- 4-Methyl-2-oxopentanoate [cytosol]: symbol C00233
- CTP [cytosol]: symbol C00063
- 3-Phospho-D-glyceroyl phosphate [cytosol]: symbol C00236
- D-Glucono-1,5-lactone [cytosol]: symbol C00198
- CoA [cytosol]: symbol C00010
- CO2 [cytosol]: symbol C00011
- Peptide [cytosol]: symbol C00012
- Diphosphate [cytosol]: symbol C00013
- NH3 [cytosol]: symbol C00014
- UDP [cytosol]: symbol C00015
- FAD [cytosol]: symbol C00016
- Lauroyl-CoA [cytosol]: symbol C01832
- L-Amino acid [cytosol]: symbol C00151
- S-Adenosyl-L-methionine [cytosol]: symbol C00019
- L-Asparagine [cytosol]: symbol C00152
- Palmitoyl-CoA [cytosol]: symbol C00154
- Phosphatidylcholine [cytosol]: symbol C00157
- Demethylalangiside [cytosol]: symbol C11813
- S)-2,3,4,5-Tetrahydropyridine-2-carboxylate [cytosol]: symbol C00450
- gamma-Glutamyl-beta-cyanoalanine [cytosol]: symbol C05711
- 4Z,7Z,10Z,13Z,16Z,19Z)-Docosahexaenoyl-CoA [cytosol]: symbol C16169
- Fructose [cytosol]: symbol C02336
- Dopamine [cytosol]: symbol C03758
- D-Tagatose 1,6-bisphosphate [cytosol]: symbol C03785
- 1-Alkyl-2-acylglycerol [cytosol]: symbol C03201
- m7G(5')pppR-RNA [cytosol]: symbol C02339
- CDP-choline [cytosol]: symbol C00307
- D-Arabinono-1,4-lactone [cytosol]: symbol C00652
- Metarhodopsin [cytosol]: symbol C05916
- Bathorhodopsin [cytosol]: symbol C05914
- Lumirhodopsin [cytosol]: symbol C05915
- 3-Oxoadipyl-CoA [cytosol]: symbol C02232
- D-Ribulose [cytosol]: symbol C00309
- Dialdehyde [cytosol]: symbol C11678
- 4,21-Dehydrocorynantheine aldehyde [cytosol]: symbol C11679
- S-Sulfanylglutathione [cytosol]: symbol C17267
- Aldoifosfamide [cytosol]: symbol C16556
- Peptide 2-(3-carboxy-3-aminopropyl)-L-histidine [cytosol]: symbol C04441
- Sphinganine 1-phosphate [cytosol]: symbol C01120
- Dihydrolipoyllysine-residue (2-methylpropanoyl)transferase] [cytosol]: symbol C15977
- Xanthosine 5'-phosphate [cytosol]: symbol C00655
- 2-Chloroethanol [cytosol]: symbol C06753
- di-trans,poly-cis-Nonaprenyl diphosphate [cytosol]: symbol C17438
- Chloroacetaldehyde [cytosol]: symbol C06754
- Retinyl palmitate [cytosol]: symbol C02588
- 6Z,9Z,12Z,15Z,18Z,21Z)-3-Oxotetracosahexa-6,9,12,15,18,21-enoyl-CoA [cytosol]: symbol C16376
- 1-Phosphatidyl-1D-myo-inositol 3,5-bisphosphate [cytosol]: symbol C11556
- Dihydroxyfumarate [cytosol]: symbol C00975
- 5-Fluorodeoxyuridine monophosphate [cytosol]: symbol C04242
- Methanethiol [cytosol]: symbol C00409
- 1-Acyl-sn-glycero-3-phosphoethanolamine [cytosol]: symbol C04438
- 2,3-Bisphospho-D-glycerate [cytosol]: symbol C01159
- L-Isoleucine [cytosol]: symbol C00407
- Feruloyl-CoA [cytosol]: symbol C00406
- Phosphate)n [cytosol]: symbol C00404
- Episterol [cytosol]: symbol C15777
- gamma-Glutamyl-beta-aminopropiononitrile [cytosol]: symbol C06114
- L-2-Amino-6-oxoheptanedioate [cytosol]: symbol C03871
- Dopaxanthin [cytosol]: symbol C08543
- Myosin light chain phosphate [cytosol]: symbol C03875
- Ergosta-5,7,22,24(28)-tetraen-3beta-ol [cytosol]: symbol C05440
- Protein tyrosine [cytosol]: symbol C00585
- 2,3,4,5-Tetrahydrodipicolinate [cytosol]: symbol C03972
- D-Glyceraldehyde [cytosol]: symbol C00577
- tRNA(Ser) [cytosol]: symbol C01650
- tRNA(Val) [cytosol]: symbol C01653
- tRNA(Trp) [cytosol]: symbol C01652
- D-Erythrose 4-phosphate [cytosol]: symbol C00279
- 2,5-Diamino-6-(5'-phosphoribosylamino)-4-pyrimidineone [cytosol]: symbol C01304
- D-Mannose 6-phosphate [cytosol]: symbol C00275
- Tetrahydrobiopterin [cytosol]: symbol C00272
- 3,5,7,9,11,13,15-Heptaoxo-octadecanoyl-[acp] [cytosol]: symbol C12350
- 9-Hydroxybenzo[a]pyrene [cytosol]: symbol C14556
- Amaranthin [cytosol]: symbol C08537
- 2,4,5-Trichloro-2,5-cyclohexadiene-1-ol [cytosol]: symbol C06598
- Betanidin [cytosol]: symbol C08539
- Betalamic acid [cytosol]: symbol C08538
- Iminoerythrose 4-phosphate [cytosol]: symbol C12215
- Aminofructose 6-phosphate [cytosol]: symbol C12214
- 4-Hydroxy-2-quinolinecarboxylic acid [cytosol]: symbol C01717
- gamma-Glutamyl-Se-methylselenocysteine [cytosol]: symbol C05695
- Selenate [cytosol]: symbol C05697
- tRNA guanine [cytosol]: symbol C01977
- tRNA queuine [cytosol]: symbol C01978
- S)-3-Hydroxy-3-methylglutaryl-CoA [cytosol]: symbol C00356
- 3,4-Dihydroxy-L-phenylalanine [cytosol]: symbol C00355
- D-Fructose 1,6-bisphosphate [cytosol]: symbol C00354
- Geranylgeranyl diphosphate [cytosol]: symbol C00353
- D-Glucosamine 6-phosphate [cytosol]: symbol C00352
- Phosphatidylethanolamine [cytosol]: symbol C00350
- 5-Amino-6-(5'-phosphoribosylamino)uracil [cytosol]: symbol C01268
- 1-Hydroxyalkyl-sn-glycerol [cytosol]: symbol C03658
- N-(4-Aminobutylidene)-[eIF5A-precursor]-lysine [cytosol]: symbol C15854
- Dehydrospermidine [cytosol]: symbol C15853
- Squalene [cytosol]: symbol C00751
- Leukotriene D4 [cytosol]: symbol C05951
- 5-Fluorodeoxyuridine [cytosol]: symbol C11736
- Peptide diphthine [cytosol]: symbol C01573
- Peptide 2-[3-carboxy-3-(dimethylammonio)propyl]-L-histidine [cytosol]: symbol C16720
- 3-Amino-2-oxopropyl phosphate [cytosol]: symbol C11638
- 5-Aminopentanamide [cytosol]: symbol C00990
- 1-Phosphatidyl-1D-myo-inositol 4-phosphate [cytosol]: symbol C01277
- 16-Epivellosimine [cytosol]: symbol C11633
- Sedoheptulose 7-phosphate [cytosol]: symbol C05382
- Vellosimine [cytosol]: symbol C11634
- L-Leucine [cytosol]: symbol C00123
- Ferricytochrome c [cytosol]: symbol C00125
- Ferrocytochrome c [cytosol]: symbol C00126
- Glutathione disulfide [cytosol]: symbol C00127
- CDP-ethanolamine [cytosol]: symbol C00570
- Isopentenyl diphosphate [cytosol]: symbol C00129
- 2-Descarboxy-betanidin [cytosol]: symbol C17757
- 2-Descarboxy-cyclo-dopa [cytosol]: symbol C17756
- Dopamine quinone [cytosol]: symbol C17755
- 3-Methoxytyramine-betaxanthin [cytosol]: symbol C17754
- Dopaxanthin quinone [cytosol]: symbol C17753
- cyclo-Dopa-glucuronylglucoside [cytosol]: symbol C17752
- cyclo-Dopa 5-O-glucoside [cytosol]: symbol C17751
- 4,5-seco-Dopa [cytosol]: symbol C17758
- di-trans,poly-cis-Undecaprenyl diphosphate [cytosol]: symbol C04574
- Blue pigment [cytosol]: symbol C16152
- 2,6-Dihydroxy-N-methylmyosmine [cytosol]: symbol C16151
- Trypanothione [cytosol]: symbol C02090
- CMP [cytosol]: symbol C00055
- Lipoate [cytosol]: symbol C00725
- D-Ribulose 5-phosphate [cytosol]: symbol C00199
- Glutathione [cytosol]: symbol C00051
- 3'-Phosphoadenylyl sulfate [cytosol]: symbol C00053
- N-Acylsphingosine [cytosol]: symbol C00195
- 3-Phospho-D-glycerate [cytosol]: symbol C00197
- Phosphocreatine [cytosol]: symbol C02305
- Formate [cytosol]: symbol C00058
- Sulfate [cytosol]: symbol C00059
- Ubiquinone [cytosol]: symbol C00399
- 5-Amino-2-oxopentanoic acid [cytosol]: symbol C01110
- S)-2,3-Epoxysqualene [cytosol]: symbol C01054
- alpha-D-Glucosamine 1-phosphate [cytosol]: symbol C06156
- N-Acetyl-D-glucosaminylphosphatidylinositol [cytosol]: symbol C01288
- D-4'-Phosphopantothenate [cytosol]: symbol C03492

Reactions
1. R04126: 1-Alkyl-sn-glycerol [cytosol] + ATP [cytosol] <=> 1-Alkyl-sn-glycero-3-phosphate [cytosol] + ADP [cytosol]
   rate = dummy
   with dummy = 1 time
   KEGG R04126
2. R06637: 7 Malonyl-CoA [cytosol] + Butanoyl-CoA [cytosol] + Acyl-carrier protein [cytosol] <=> 8 CoA [cytosol] + 7 CO2 [cytosol] + 3,5,7,9,11,13,15-Heptaoxo-octadecanoyl-[acp] [cytosol]
   rate = dummy
   with dummy = 1 time
   KEGG R06637
3. R03038: tRNA(Ala) [cytosol] + ATP [cytosol] + L-Alanine [cytosol] <=> Diphosphate [cytosol] + AMP [cytosol] + L-Alanyl-tRNA [cytosol]
   rate = dummy
   with dummy = 1 time
   KEGG R03038
4. R00746: NADP+ [cytosol] + Ethanol [cytosol] + H+ [cytosol] <=> NADPH [cytosol] + Acetaldehyde [cytosol]
   rate = dummy
   with dummy = 1 time
   KEGG R00746
5. R00748: Ethanolamine phosphate [cytosol] + 2 H+ [cytosol] + H2O [cytosol] <=> Acetaldehyde [cytosol] + NH3 [cytosol] + Orthophosphate [cytosol]
   rate = dummy
   with dummy = 1 time
   KEGG R00748
6. R03035: Pantetheine 4'-phosphate [cytosol] + ATP [cytosol] <=> Diphosphate [cytosol] + Dephospho-CoA [cytosol]
   rate = dummy
   with dummy = 1 time
   KEGG R03035
7. R00571: NH3 [cytosol] + ATP [cytosol] + UTP [cytosol] <=> Orthophosphate [cytosol] + ADP [cytosol] + CTP [cytosol] + 3 H+ [cytosol]
   rate = dummy
   with dummy = 1 time
   KEGG R00571
8. R01914: Oxygen [cytosol] + H2O [cytosol] + Spermidine [cytosol] <=> H2O2 [cytosol] + H+ [cytosol] + 1,3-Diaminopropane [cytosol] + 4-Aminobutyraldehyde [cytosol]
   rate = dummy
   with dummy = 1 time
   KEGG R01914
9. R01917: ATP [cytosol] + Glutathione [cytosol] + Spermidine [cytosol] <=> Orthophosphate [cytosol] + ADP [cytosol] + Glutathionylspermidine [cytosol]
   rate = dummy
   with dummy = 1 time
   KEGG R01917
10. R01440: D-Xylulose 5-phosphate [cytosol] + Formaldehyde [cytosol] <=> Glycerone [cytosol] + D-Glyceraldehyde 3-phosphate [cytosol] + H+ [cytosol]
   rate = dummy
   with dummy = 1 time
   KEGG R01440
11. R00426: H2O [cytosol] + GTP [cytosol] <=> 2 H+ [cytosol] + Diphosphate [cytosol] + GMP [cytosol]
   rate = dummy
   with dummy = 1 time
   KEGG R00426
12. R00425: 3 H2O [cytosol] + GTP [cytosol] <=> Diphosphate [cytosol] + 2,5-Diamino-6-(5'-phosphoribosylamino)-4-pyrimidineone [cytosol] + 5 H+ [cytosol] + Formate [cytosol]
   rate = dummy
   with dummy = 1 time
   KEGG R00425
13. R02962: Dopaquinone [cytosol] <=> 2-Carboxy-2,3-dihydro-5,6-dihydroxyindole [cytosol]
   rate = dummy
   with dummy = 1 time
   KEGG R02962
14. R03867: Leukotriene C4 [cytosol] + Amino acid [cytosol] <=> 5-L-Glutamyl amino acid [cytosol] + Leukotriene D4 [cytosol]
   rate = dummy
   with dummy = 1 time
   KEGG R03867
15. R06447: 8 Isopentenyl diphosphate [cytosol] + trans,trans-Farnesyl diphosphate [cytosol] <=> 8 Diphosphate [cytosol] + di-trans,poly-cis-Undecaprenyl diphosphate [cytosol]
   rate = dummy
   with dummy = 1 time
   KEGG R06447
16. R01310: Phosphatidylcholine [cytosol] + H2O [cytosol] <=> Choline [cytosol] + Phosphatidate [cytosol] + 2 H+ [cytosol]
   rate = dummy
   with dummy = 1 time
   KEGG R01310
17. R01641: D-Glyceraldehyde 3-phosphate [cytosol] + Sedoheptulose 7-phosphate [cytosol] <=> D-Xylulose 5-phosphate [cytosol] + D-Ribose 5-phosphate [cytosol] + H+ [cytosol]
   rate = dummy
   with dummy = 1 time
   KEGG R01641
18. R08827: 3,4-Dihydroxy-L-phenylalanine [cytosol] + Betalamic acid [cytosol] + 2 H+ [cytosol] <=> Dopaxanthin [cytosol] + H2O [cytosol]
   rate = dummy
   with dummy = 1 time
   KEGG R08827
19. R04546: Propanoyl-CoA [cytosol] + Chenodeoxycholoyl-CoA [cytosol] <=> CoA [cytosol] + 2 H+ [cytosol] + 3alpha,7alpha-Dihydroxy-5beta-cholestanoyl-CoA [cytosol] + H2O [cytosol]
   rate = dummy
   with dummy = 1 time
   KEGG R04546
20. R08820: Betalamic acid [cytosol] + cyclo-Dopa 5-O-glucoside [cytosol] + 2 H+ [cytosol] <=> Betanin [cytosol] + H2O [cytosol]
   rate = dummy
   with dummy = 1 time
   KEGG R08820
21. R08821: Betalamic acid [cytosol] + 2-Carboxy-2,3-dihydro-5,6-dihydroxyindole [cytosol] + 2 H+ [cytosol] <=> Betanidin [cytosol] + H2O [cytosol]
   rate = dummy
   with dummy = 1 time
   KEGG R08821
22. R03531: dITP [cytosol] + H2O [cytosol] <=> 2'-Deoxyinosine 5'-phosphate [cytosol] + Diphosphate [cytosol] + 2 H+ [cytosol]
   rate = dummy
   with dummy = 1 time
   KEGG R03531
23. R02291: L-Aspartate 4-semialdehyde [cytosol] + Orthophosphate [cytosol] + NADP+ [cytosol] <=> 4-Phospho-L-aspartate [cytosol] + H+ [cytosol] + NADPH [cytosol]
   rate = dummy
   with dummy = 1 time
   KEGG R02291
24. R06521: Sphingosine 1-phosphate [cytosol] + H2O [cytosol] <=> Sphingosine [cytosol] + Orthophosphate [cytosol] + 2 H+ [cytosol]
   rate = dummy
   with dummy = 1 time
   KEGG R06521
25. R06520: Sphinganine 1-phosphate [cytosol] + H2O [cytosol] <=> Sphinganine [cytosol] + Orthophosphate [cytosol] + 2 H+ [cytosol]
   rate = dummy
   with dummy = 1 time
   KEGG R06520
26. R07420: Phosphocreatine [cytosol] <=> Orthophosphate [cytosol] + Creatinine [cytosol]
   rate = dummy
   with dummy = 1 time
   KEGG R07420
27. R02590: CTP [cytosol] + N-Trimethyl-2-aminoethylphosphonate [cytosol] <=> Diphosphate [cytosol] + CMP-N-trimethyl-2-aminoethylphosphonate [cytosol]
   rate = dummy
   with dummy = 1 time
   KEGG R02590
28. R00140: 2'-Deoxy-5-hydroxymethylcytidine-5'-diphosphate [cytosol] + ADP [cytosol] <=> 5-Hydroxymethyldeoxycytidylate [cytosol] + ATP [cytosol]
   rate = dummy
   with dummy = 1 time
   KEGG R00140
29. R01169: 3 S-Adenosyl-L-methionine [cytosol] + L-Histidine [cytosol] <=> 3 S-Adenosyl-L-homocysteine [cytosol] + Hercynine [cytosol]
   rate = dummy
   with dummy = 1 time
   KEGG R01169
30. R01009: Dolichyl phosphate [cytosol] + GDP-mannose [cytosol] <=> Dolichyl phosphate D-mannose [cytosol] + GDP [cytosol]
   rate = dummy
   with dummy = 1 time
   KEGG R01009
31. R02186: 3 Dolichyl diphosphate [cytosol] + H2O [cytosol] <=> 2 H+ [cytosol] + 3 Dolichyl phosphate [cytosol] + Phosphate)n [cytosol]
   rate = dummy
   with dummy = 1 time
   KEGG R02186
32. R06063: 5-Hydroxyisourate [cytosol] + H2O [cytosol] <=> CO2 [cytosol] + R)(-)-Allantoin [cytosol] + 2 H+ [cytosol]
   rate = dummy
   with dummy = 1 time
   KEGG R06063
33. R06064: 5-Hydroxyisourate [cytosol] + H2O [cytosol] <=> CO2 [cytosol] + S)(+)-Allantoin [cytosol] + 2 H+ [cytosol]
   rate = dummy
   with dummy = 1 time
   KEGG R06064
34. R06590: D-Ribose 5-phosphate [cytosol] + Aminofructose 6-phosphate [cytosol] <=> Iminoerythrose 4-phosphate [cytosol] + Sedoheptulose 7-phosphate [cytosol]
   rate = dummy
   with dummy = 1 time
   KEGG R06590
35. R05889: Deacetylisoipecoside [cytosol] + 2 H2O [cytosol] <=> Demethylisoalangiside [cytosol] + Carbonic acid [cytosol] + 5 H+ [cytosol]
   rate = dummy
   with dummy = 1 time
   KEGG R05889
36. R03469: 1-Phosphatidyl-1D-myo-inositol 4-phosphate [cytosol] + ATP [cytosol] <=> 1-Phosphatidyl-D-myo-inositol 4,5-bisphosphate [cytosol] + ADP [cytosol]
   rate = dummy
   with dummy = 1 time
   KEGG R03469
37. R05887: Deacetylipecoside [cytosol] + 2 H2O [cytosol] <=> 5 H+ [cytosol] + Carbonic acid [cytosol] + Demethylalangiside [cytosol]
   rate = dummy
   with dummy = 1 time
   KEGG R05887
38. R03210: 6-Carboxyhexanoyl-CoA [cytosol] + L-Alanine [cytosol] <=> CoA [cytosol] + 8-Amino-7-oxononanoate [cytosol] + CO2 [cytosol]
   rate = dummy
   with dummy = 1 time
   KEGG R03210
39. R01262: L-Amino acid [cytosol] + Glutathione [cytosol] <=> Cys-Gly [cytosol] + 5-L-Glutamyl)-L-amino acid [cytosol]
   rate = dummy
   with dummy = 1 time
   KEGG R01262
40. R08095: 5-Methyl-3-oxo-4-hexenoyl-CoA [cytosol] + CoA [cytosol] <=> 3-Methylcrotonyl-CoA [cytosol] + Acetyl-CoA [cytosol]
   rate = dummy
   with dummy = 1 time
   KEGG R08095
41. R08094: 3-Hydroxy-5-methylhex-4-enoyl-CoA [cytosol] + NAD+ [cytosol] <=> 5-Methyl-3-oxo-4-hexenoyl-CoA [cytosol] + NADH [cytosol]
   rate = dummy
   with dummy = 1 time
   KEGG R08094
42. R08093: 2E)-5-Methylhexa-2,4-dienoyl-CoA [cytosol] + H2O [cytosol] <=> 3-Hydroxy-5-methylhex-4-enoyl-CoA [cytosol] + 2 H+ [cytosol]
   rate = dummy
   with dummy = 1 time
   KEGG R08093
43. R08092: 5-Methylhex-4-enoyl-CoA [cytosol] + FAD [cytosol] <=> 2E)-5-Methylhexa-2,4-dienoyl-CoA [cytosol] + FADH2 [cytosol]
   rate = dummy
   with dummy = 1 time
   KEGG R08092
44. R08091: CoA [cytosol] + 7-Methyl-3-oxo-6-octenoyl-CoA [cytosol] <=> 5-Methylhex-4-enoyl-CoA [cytosol] + Acetyl-CoA [cytosol]
   rate = dummy
   with dummy = 1 time
   KEGG R08091
45. R01461: Cholesterol [cytosol] + Acyl-CoA [cytosol] <=> CoA [cytosol] + Cholesterol ester [cytosol]
   rate = dummy
   with dummy = 1 time
   KEGG R01461
46. R01462: Cholesterol ester [cytosol] + H2O [cytosol] <=> Fatty acid [cytosol] + Cholesterol [cytosol] + 2 H+ [cytosol]
   rate = dummy
   with dummy = 1 time
   KEGG R01462
47. R00996: L-Threonine [cytosol] + 3 H+ [cytosol] <=> 2-Oxobutanoate [cytosol] + NH3 [cytosol]
   rate = dummy
   with dummy = 1 time
   KEGG R00996
48. R00494: Glutathione [cytosol] + H2O [cytosol] <=> L-Glutamate [cytosol] + Cys-Gly [cytosol] + 2 H+ [cytosol]
   rate = dummy
   with dummy = 1 time
   KEGG R00494
49. R04273: Peptidylproline (omega=180) [cytosol] <=> Peptidylproline (omega=0) [cytosol]
   rate = dummy
   with dummy = 1 time
   KEGG R04273
50. R00259: L-Glutamate [cytosol] + Acetyl-CoA [cytosol] <=> CoA [cytosol] + N-Acetyl-L-glutamate [cytosol]
   rate = dummy
   with dummy = 1 time
   KEGG R00259
51. R00256: L-Glutamine [cytosol] + H2O [cytosol] + H+ [cytosol] <=> L-Glutamate [cytosol] + NH3 [cytosol]
   rate = dummy
   with dummy = 1 time
   KEGG R00256
52. R00848: sn-Glycerol 3-phosphate [cytosol] + FAD [cytosol] <=> FADH2 [cytosol] + Glycerone phosphate [cytosol]
   rate = dummy
   with dummy = 1 time
   KEGG R00848
53. R02273: 5-Aminopentanamide [cytosol] + H2O [cytosol] + H+ [cytosol] <=> 5-Aminopentanoate [cytosol] + NH3 [cytosol]
   rate = dummy
   with dummy = 1 time
   KEGG R02273
54. R00842: sn-Glycerol 3-phosphate [cytosol] + NAD+ [cytosol] <=> Glycerone phosphate [cytosol] + NADH [cytosol]
   rate = dummy
   with dummy = 1 time
   KEGG R00842
55. R03920: Fructose [cytosol] + ATP [cytosol] <=> beta-D-Fructose 6-phosphate [cytosol] + ADP [cytosol]
   rate = dummy
   with dummy = 1 time
   KEGG R03920
56. R07604: 2-Methyl-1-hydroxybutyl-ThPP [cytosol] + Enzyme N6-(lipoyl)lysine [cytosol] <=> Dihydrolipoyllysine-residue (2-methylpropanoyl)transferase] [cytosol] (C15979) + Thiamin diphosphate [cytosol]
   rate = dummy
   with dummy = 1 time
   KEGG R07604
57. R00196: S)-Lactate [cytosol] + 2 Ferricytochrome c [cytosol] <=> Pyruvate [cytosol] + 2 Ferrocytochrome c [cytosol]
   rate = dummy
   with dummy = 1 time
   KEGG R00196
58. R07602: Enzyme N6-(lipoyl)lysine [cytosol] + 3-Methyl-1-hydroxybutyl-ThPP [cytosol] <=> Thiamin diphosphate [cytosol] + Dihydrolipoyllysine-residue (2-methylpropanoyl)transferase] [cytosol] (C15975)
   rate = dummy
   with dummy = 1 time
   KEGG R07602
59. R07601: Thiamin diphosphate [cytosol] + 4-Methyl-2-oxopentanoate [cytosol] <=> 3-Methyl-1-hydroxybutyl-ThPP [cytosol] + CO2 [cytosol]
   rate = dummy
   with dummy = 1 time
   KEGG R07601
60. R07600: Enzyme N6-(lipoyl)lysine [cytosol] + 2-Methyl-1-hydroxypropyl-ThPP [cytosol] <=> Thiamin diphosphate [cytosol] + Dihydrolipoyllysine-residue (2-methylpropanoyl)transferase] [cytosol] (C15977)
   rate = dummy
   with dummy = 1 time
   KEGG R07600
61. R04162: 2-Acyl-1-alkyl-sn-glycero-3-phosphate [cytosol] + H2O [cytosol] <=> 1-Alkyl-2-acylglycerol [cytosol] + Orthophosphate [cytosol] + 2 H+ [cytosol]
   rate = dummy
   with dummy = 1 time
   KEGG R04162
62. R01212: H+ [cytosol] + NADP+ [cytosol] + H2O [cytosol] + L-Valine [cytosol] <=> NH3 [cytosol] + NADPH [cytosol] + 3-Methyl-2-oxobutanoic acid [cytosol]
   rate = dummy
   with dummy = 1 time
   KEGG R01212
63. R03771: Phosphatidylglycerol [cytosol] + L-Lysyl-tRNA [cytosol] <=> 3-Phosphatidyl-1'-(3'-O-L-lysyl)glycerol [cytosol] + tRNA [cytosol]
   rate = dummy
   with dummy = 1 time
   KEGG R03771
64. R08797: Malonyl-CoA [cytosol] + Feruloyl-CoA [cytosol] + H2O [cytosol] + Hexanoyl-CoA [cytosol] <=> 3 CoA [cytosol] + 2 CO2 [cytosol] + 2 H+ [cytosol] + 1-Dehydro-[6]-gingerdione [cytosol]
   rate = dummy
   with dummy = 1 time
   KEGG R08797
65. R03778: Octanoyl-CoA [cytosol] + Acetyl-CoA [cytosol] <=> CoA [cytosol] + 3-Oxodecanoyl-CoA [cytosol]
   rate = dummy
   with dummy = 1 time
   KEGG R03778
66. R03674: L-Dopachrome [cytosol] <=> 5,6-Dihydroxyindole [cytosol] + CO2 [cytosol]
   rate = dummy
   with dummy = 1 time
   KEGG R03674
67. R03672: 3,4-Dihydroxy-L-phenylalanine [cytosol] + L-Dopachrome [cytosol] <=> 2-Carboxy-2,3-dihydro-5,6-dihydroxyindole [cytosol] + Dopaquinone [cytosol]
   rate = dummy
   with dummy = 1 time
   KEGG R03672
68. R08311: 5-Phenyl-1,3-oxazinane-2,4-dione [cytosol] + H2O [cytosol] <=> 3-Carbamoyl-2-phenylpropionic acid [cytosol] + 2 H+ [cytosol]
   rate = dummy
   with dummy = 1 time
   KEGG R08311
69. R01818: D-Mannose 6-phosphate [cytosol] <=> D-Mannose 1-phosphate [cytosol]
   rate = dummy
   with dummy = 1 time
   KEGG R01818
70. R01819: D-Mannose 6-phosphate [cytosol] <=> beta-D-Fructose 6-phosphate [cytosol]
   rate = dummy
   with dummy = 1 time
   KEGG R01819
71. R07280: 5-Amino-6-(5'-phosphoribitylamino)uracil [cytosol] + H2O [cytosol] <=> 5-Amino-6-(1-D-ribitylamino)uracil [cytosol] + Orthophosphate [cytosol] + 2 H+ [cytosol]
   rate = dummy
   with dummy = 1 time
   KEGG R07280
72. R01328: Dolichyl phosphate D-mannose [cytosol] + H2O [cytosol] <=> D-Mannose [cytosol] + 2 H+ [cytosol] + Dolichyl phosphate [cytosol]
   rate = dummy
   with dummy = 1 time
   KEGG R01328
73. R01957: L-Kynurenine [cytosol] + Glyoxylate [cytosol] <=> Glycine [cytosol] + 4-(2-Aminophenyl)-2,4-dioxobutanoate [cytosol]
   rate = dummy
   with dummy = 1 time
   KEGG R01957
74. R01956: L-Kynurenine [cytosol] + 2-Oxoglutarate [cytosol] <=> L-Glutamate [cytosol] + 4-(2-Aminophenyl)-2,4-dioxobutanoate [cytosol]
   rate = dummy
   with dummy = 1 time
   KEGG R01956
75. R07460: Enzyme]-cysteine [cytosol] + L-Cysteine [cytosol] <=> Enzyme]-S-sulfanylcysteine [cytosol] + L-Alanine [cytosol]
   rate = dummy
   with dummy = 1 time
   KEGG R07460
76. R04935: Se-Methylselenocysteine [cytosol] + 5-L-Glutamyl)-peptide [cytosol] <=> Peptide [cytosol] + gamma-Glutamyl-Se-methylselenocysteine [cytosol]
   rate = dummy
   with dummy = 1 time
   KEGG R04935
77. R09366: Se-Methylselenocysteine [cytosol] + H2O [cytosol] + H+ [cytosol] <=> NH3 [cytosol] + Pyruvate [cytosol] + Methaneselenol [cytosol]
   rate = dummy
   with dummy = 1 time
   KEGG R09366
78. R07269: Isopentenyl diphosphate [cytosol] + di-trans,poly-cis-Decaprenyl diphosphate [cytosol] <=> Diphosphate [cytosol] + di-trans,poly-cis-Undecaprenyl diphosphate [cytosol]
   rate = dummy
   with dummy = 1 time
   KEGG R07269
79. R04504: 1-Phosphatidyl-1D-myo-inositol 3-phosphate [cytosol] + 2 ATP [cytosol] <=> Phosphatidylinositol-3,4,5-trisphosphate [cytosol] + 2 ADP [cytosol]
   rate = dummy
   with dummy = 1 time
   KEGG R04504
80. R04072: Protein serine [cytosol] + Dolichyl phosphate D-mannose [cytosol] <=> O-D-Mannosylprotein [cytosol] + Dolichyl phosphate [cytosol]
   rate = dummy
   with dummy = 1 time
   KEGG R04072
81. R00105: NADH [cytosol] + ATP [cytosol] <=> NADPH [cytosol] + ADP [cytosol]
   rate = dummy
   with dummy = 1 time
   KEGG R00105
82. R00104: NAD+ [cytosol] + ATP [cytosol] <=> NADP+ [cytosol] + ADP [cytosol]
   rate = dummy
   with dummy = 1 time
   KEGG R00104
83. R03789: Queuine [cytosol] + tRNA guanine [cytosol] <=> tRNA queuine [cytosol] + Guanine [cytosol]
   rate = dummy
   with dummy = 1 time
   KEGG R03789
84. R08893: S-Adenosyl-L-methionine [cytosol] + 2-Deoxy-scyllo-inosamine [cytosol] <=> L-Methionine [cytosol] + 5'-Deoxyadenosine [cytosol] + 3-Amino-2,3-dideoxy-scyllo-inosose [cytosol]
   rate = dummy
   with dummy = 1 time
   KEGG R08893
85. R00770: D-Fructose 6-phosphate [cytosol] + ITP [cytosol] <=> D-Fructose 1,6-bisphosphate [cytosol] + IDP [cytosol]
   rate = dummy
   with dummy = 1 time
   KEGG R00770
86. R00771: D-Glucose 6-phosphate [cytosol] <=> D-Fructose 6-phosphate [cytosol]
   rate = dummy
   with dummy = 1 time
   KEGG R00771
87. R01326: D-Mannose [cytosol] + ATP [cytosol] <=> D-Mannose 6-phosphate [cytosol] + ADP [cytosol]
   rate = dummy
   with dummy = 1 time
   KEGG R01326
88. R01327: D-Mannose [cytosol] + ITP [cytosol] <=> D-Mannose 6-phosphate [cytosol] + IDP [cytosol]
   rate = dummy
   with dummy = 1 time
   KEGG R01327
89. R01041: NADP+ [cytosol] + Glycerol [cytosol] + H+ [cytosol] <=> D-Glyceraldehyde [cytosol] + NADPH [cytosol]
   rate = dummy
   with dummy = 1 time
   KEGG R01041
90. R01736: R)-S-Lactoylglutathione [cytosol] + H2O [cytosol] <=> R)-Lactate [cytosol] + Glutathione [cytosol] + 2 H+ [cytosol]
   rate = dummy
   with dummy = 1 time
   KEGG R01736
91. R02918: ATP [cytosol] + tRNA(Tyr) [cytosol] + L-Tyrosine [cytosol] <=> L-Tyrosyl-tRNA(Tyr) [cytosol] + Diphosphate [cytosol] + AMP [cytosol]
   rate = dummy
   with dummy = 1 time
   KEGG R02918
92. R03858: Acetyl-CoA [cytosol] + Lauroyl-CoA [cytosol] <=> CoA [cytosol] + 3-Oxotetradecanoyl-CoA [cytosol]
   rate = dummy
   with dummy = 1 time
   KEGG R03858
93. R07947: 2,6-Dihydroxypseudooxynicotine [cytosol] + 2 H+ [cytosol] <=> 2,6-Dihydroxy-N-methylmyosmine [cytosol] + H2O [cytosol]
   rate = dummy
   with dummy = 1 time
   KEGG R07947
94. R07941: 5-Acetylamino-6-formylamino-3-methyluracil [cytosol] + 2 H2O [cytosol] <=> 5-Acetylamino-6-amino-3-methyluracil [cytosol] + Carbonic acid [cytosol] + 4 H+ [cytosol]
   rate = dummy
   with dummy = 1 time
   KEGG R07941
95. R07948: 2 Oxygen [cytosol] + 2 2,3,6-Trihydroxypyridine [cytosol] <=> Blue pigment [cytosol] + 2 H2O2 [cytosol]
   rate = dummy
   with dummy = 1 time
   KEGG R07948
96. R07866: 9,10-EOT [cytosol] <=> 10-OPDA [cytosol]
   rate = dummy
   with dummy = 1 time
   KEGG R07866
97. R01600: ATP [cytosol] + beta-D-Glucose [cytosol] <=> beta-D-Glucose 6-phosphate [cytosol] + ADP [cytosol]
   rate = dummy
   with dummy = 1 time
   KEGG R01600
98. R00602: H2O2 [cytosol] + Methanol [cytosol] + 6 H+ [cytosol] <=> Formaldehyde [cytosol] + 2 H2O [cytosol]
   rate = dummy
   with dummy = 1 time
   KEGG R00602
99. R00600: S-Adenosyl-L-methionine [cytosol] + tRNA guanine [cytosol] <=> tRNA containing N7-methylguanine [cytosol] + S-Adenosyl-L-homocysteine [cytosol]
   rate = dummy
   with dummy = 1 time
   KEGG R00600
100. R04867: Protein N6,N6-dimethyl-L-lysine [cytosol] + S-Adenosyl-L-methionine [cytosol] <=> Protein N6,N6,N6-trimethyl-L-lysine [cytosol] + S-Adenosyl-L-homocysteine [cytosol]
   rate = dummy
   with dummy = 1 time
   KEGG R04867
101. R03150: Myosin light chain [cytosol] + ATP [cytosol] <=> Myosin light chain phosphate [cytosol] + ADP [cytosol]
   rate = dummy
   with dummy = 1 time
   KEGG R03150
102. R01137: dADP [cytosol] + ATP [cytosol] <=> dATP [cytosol] + ADP [cytosol]
   rate = dummy
   with dummy = 1 time
   KEGG R01137
103. R01134: NH3 [cytosol] + NADP+ [cytosol] + IMP [cytosol] <=> 3 H+ [cytosol] + NADPH [cytosol] + GMP [cytosol]
   rate = dummy
   with dummy = 1 time
   KEGG R01134

This is Pitkanen2014 - Metabolic reconstruction of Encephalitozoon cuniculi using CoReCo (BioModels MODEL1302010030).

Organism: Encephalitozoon cuniculi
Publication: doi:10.1371/journal.pcbi.1003465
Annotated as: GO:0044237

Pitkanen2014 - Metabolic reconstruction of Encephalitozoon cuniculi using CoReCo
This model was reconstructed with the CoReCo method (Comparative ReConstruction of genome-scale metabolic networks) from protein sequence and phylogeny data.
This model is described in the article:
Comparative Genome-Scale Reconstruction of Gapless Metabolic Networks for Present and Ancestral Species
Esa Pitkänen, Paula Jouhten, Jian Hou, Muhammad Fahad Syed, Peter Blomberg, Jana Kludas, Merja Oja, Liisa Holm, Merja Penttilä, Juho Rousu, Mikko Arvas
PLoS Comput Biol. 2014 Feb 6;10(2):e1003465
Abstract:
We introduce a novel computational approach, CoReCo, for comparative metabolic reconstruction and provide genome-scale metabolic network models for 49 important fungal species. Leveraging on the exponential growth in sequenced genome availability, our method reconstructs genome-scale gapless metabolic networks simultaneously for a large number of species by integrating sequence data in a probabilistic framework. High reconstruction accuracy is demonstrated by comparisons to the well-curated Saccharomyces cerevisiae consensus model and large-scale knock-out experiments. Our comparative approach is particularly useful in scenarios where the quality of available sequence data is lacking, and when reconstructing evolutionary distant species. Moreover, the reconstructed networks are fully carbon mapped, allowing their use in 13C flux analysis. We demonstrate the functionality and usability of the reconstructed fungal models with computational steady-state biomass production experiment, as these fungi include some of the most important production organisms in industrial biotechnology. In contrast to many existing reconstruction techniques, only minimal manual effort is required before the reconstructed models are usable in flux balance experiments. CoReCo is available at http://esaskar.github.io/CoReCo/. (part 2 of 5)